Automatic matches of the figure's words to Homo sapiens gene names (unchecked): ATM, BAX, BAD, RAC1, MTOR

Caption: Effects of quercetin on cancer cellular biomolecules and functions. (A) Apoptosis induction. Quercetin promotes the upregulation of pro-survival proteins such as p53, Bcl-2 and Bcl-xl while simultaneously downregulating pro-apoptotic proteins such as Bax and Bad. This regulatory shift creates a favorable environment for apoptosis. When quercetin induces this expression pattern, it leads to the release of cytochrome c from the mitochondria into the cytoplasm, which is crucial for apoptosome formation. The formation of an apoptosome activates a cascade of caspase enzymes, including caspase-3, -6 and -9. The activation of these caspases is the final step that initiates the execution phase of apoptosis, leading to programmed cell death. (B) Oxidative stress. Internalized quercetin can be converted into quercetin radicals such as quercetin-semiquinone and quercetin-quinone due to peroxidase-catalyzed oxidation in the cytoplasm, which produces the pro-oxidative state in the cell. Then, it activates the Nrf2 and Trx in the cytoplasm and the activation of the ARE pathway to trigger antioxidant enzyme and protein synthesis. (C) Angiogenesis-related inhibition. VEGF and VEGF-R2 are activated to upregulate the PI3K/Akt signaling pathways, which promotes the endothelial cell proliferation and migration during cancer cell development. Quercetin reduces the availability of these potent angiogenetic factors. Nrf2, nuclear factor (erythroid-derived 2)-like 2; Trx, thioredoxin; ARE, antioxidant response element; ROS, reactive oxygen species; GSH, glutathione
Paper: Herbal drug‑based nanotherapy for hepatocellular carcinoma: Quercetin‑contained nanocarrier as a multipurpose therapeutic agent against hepatocellular carcinoma (Review). Tserendolgor Batsukh, et al. Biomed Rep. 2025 Feb;22(2). PMC11668132, F2
Pathway figure: Quercetin on cancer cellular biomolecules and functions
